Sensor protein uhpB (uhpB, b3668, UniProt P09835)

Organism: Escherichia coli K-12 MG1655
EC: 2.7.13.3, 3.1.3.-
Location: Cell inner membrane; Multi-pass membrane protein
General function: Signal transduction mechanisms
Specific function: Member of the two-component regulatory system uhpB/uhpA involved in the regulation of the uptake of hexose phosphates. UhpB functions as a membrane-associated protein kinase that phosphorylates uhpA in response to environmental signals

Metabolites:
Adenosine triphosphate; ADP

Gene Ontology:
Component: cell part; integral to membrane; intrinsic to membrane; membrane part
Function: adenyl nucleotide binding; adenyl ribonucleotide binding; ATP binding; binding; catalytic activity; kinase activity; nucleoside binding; protein binding; protein dimerization activity; protein histidine kinase activity; protein kinase activity; purine nucleoside binding; transferase activity; transferase activity, transferring phosphorus-containing groups; two-component sensor activity
Process: biological regulation; cellular metabolic process; metabolic process; peptidyl-histidine phosphorylation; phosphate metabolic process; phosphorus metabolic process; phosphorylation; protein amino acid phosphorylation; regulation of biological process; regulation of cellular process; signal transduction; signal transmission; signaling process; two-component signal transduction system (phosphorelay)

References:
PMID 9278503, PMID 7686882, PMID 15919996, PMID 3301805, PMID 16738553, PMID 1569007